# Ivacaftor (USAN/INN)
KEGG drug D09916
Also called: Kalydeco (TN)

Properties
- Formula: C24H28N2O3
- Exact mass: 392.2100
- Mol weight: 392.49

Efficacy
- Cystic fibrosis transmembrane conductance regulator (CFTR) potentiator

Diseases
- Cystic fibrosis (CFTR mutation)

Targets
- CFTR (ABCC7)

Pathways of the targets
- ABC transporters (hsa02010)
- Tight junction (hsa04530)
- Gastric acid secretion (hsa04971)
- Pancreatic secretion (hsa04972)
- Bile secretion (hsa04976)

Classification
- Anatomical Therapeutic Chemical (ATC) classification > R RESPIRATORY SYSTEM > R07 OTHER RESPIRATORY SYSTEM PRODUCTS > R07A OTHER RESPIRATORY SYSTEM PRODUCTS > R07AX Other respiratory system products > R07AX02 Ivacaftor
- USP drug classification > Respiratory Tract/Pulmonary Agents > Cystic Fibrosis Agents > Transmembrane Conductance Regulator Modulators > Ivacaftor
- Target-based classification of drugs > Transporters > ABC transporters > ABCC subfamily > CFTR (ABCC7)
- New drug approvals in the USA [br08319.html] > New molecular entities and new therapeutic biological products
- New drug approvals in Europe [br08329.html] > European public assessment reports (EPAR) authorised medicine
- New drug approvals in the USA, Europe and Japan [br08328.html] > Approval dates by FDA, EMA and PMDA
- Pharmacogenomic biomarkers [br08341.html] > Germline mutations in genetic disorder treatments

Comment
- CFTR gene mutations: G551D, G1244E, G1349D, G178R, G551S, S1251N, S1255P, S549N, or S549R
- ATC code: R07AX02
- Product: D09916<US>
- Product (mixture): D10685<US> D11042<US> D11700<US>

Cross-references
- CAS: 873054-44-5
- PubChem: 135626653
- PDB-CCD: VX7[PDBj]
- LigandBox: D09916
